Reaction: H2O + 5'-L-Phenylalanyl-gemcitabine <-> L-Phenylalanine + Gemcitabine (SABIO-RK)

Sus scrofa: carboxylesterase (EC 3.1.1.1), Q29550. Source: Nucleoside ester prodrug substrate specificity of liver carboxylesterase (PMID 16223870).
  H2O + 5'-L-Phenylalanyl-gemcitabine => L-Phenylalanine + Gemcitabine; tissue liver; pH 7.4, 37 °C; concentration(unknown compound) 0.044 mg/ml, Km(5'-L-Phenylalanyl-gemcitabine) 0.00017 ± 3e-05 M, kcat 1.117 ± 0.01 s^-1, kcat/Km(5'-L-Phenylalanyl-gemcitabine) 6445 M^-1 s^-1, Vmax 5.417e-05 ± 5e-07 mol s^-1 g^-1, concentration(5'-L-Phenylalanyl-gemcitabine) 7.8e-05 to 0.005 M